MTOR (mechanistic target of rapamycin kinase)
Homo sapiens, PhosphoSitePlus kinase-substrate dataset

Notation: residue and position, then seven residues on each side, with modifiable residues in lower case

Substrates (70):
- AKT1 (AKT serine/threonine kinase 1): S473 RPHFPQFsysAsGtA in Pkinase_C (in vitro, mouse kinase); S473 RPHFPQFsysAsGtA in Pkinase_C (in vivo and in vitro); T450 tAQMItItPPDQDDs in Pkinase_C (in vitro)
- AKT1S1 (AKT1 substrate 1): S183 PTQQYAKsLPVSVPV in PRAS (in vitro, mouse kinase); S212 EENGPPssPDLDRIA in PRAS (in vitro, mouse kinase); S221 DLDRIAAsMRALVLR in PRAS (in vitro, mouse kinase); S183 PTQQYAKsLPVSVPV in PRAS (in vivo and in vitro); S221 DLDRIAAsMRALVLR in PRAS (in vivo)
- AMBRA1 (autophagy and beclin 1 regulator 1): S52 KRVELPDsPRSTFLL (in vivo and in vitro)
- AMOTL2 (angiomotin like 2): S759 SsSQRAAsLDsVATS (in vivo and in vitro)
- ANKRD17 (ankyrin repeat domain 17): S2047 VssPssPsPPAQPGG (in vivo); S2045 yPVssPssPsPPAQP (in vivo)
- APBA3 (amyloid beta precursor protein binding family A member 3): S7 _MDFPtIsRsPsGPP (in vivo); T5 ___MDFPtIsRsPsG (in vivo)
- AR (androgen receptor): S96 QQQGEDGsPQAHRRG in Androgen_recep (in vivo and in vitro)
- BAG3 (BAG cochaperone 3): T285 GsPARsstPLHsPsP (in vivo); S289 RsstPLHsPsPIRVH (in vivo)
- BRD9 (bromodomain containing 9): S588 DPYEFLQsPEPAAsA (in vivo)
- DAP (death associated protein): S51 DQEWEsPsPPkPtVF in DAP (in vitro)
- DEPTOR (DEP domain containing MTOR interacting protein): T295 GyFsssPtLsssPPV (in vitro); S293 ssGyFsssPtLsssP (in vivo and in vitro); S286 ssMssCGssGyFsss (in vitro); S265 stsFMsVsPsKEIKI (in vitro); S299 ssPtLsssPPVLCNP (in vivo and in vitro)
- DNMT1 (DNA methyltransferase 1): S714 DNIPEMPsPkKMHQG (in vivo)
- DUSP10 (dual specificity phosphatase 10): S224 SCREGKDsFKRIFsK in Rhodanese (in vitro); S230 DsFKRIFsKEIIVyD in Rhodanese (in vitro)
- EEF2K (eukaryotic elongation factor 2 kinase): S72 ksERysssGsPANsF (in vivo); S74 ERysssGsPANsFHF (in vivo)
- EIF4EBP1 (eukaryotic translation initiation factor 4E binding protein 1): T37 PPGDysttPGGtLFs in eIF_4EBP (in vivo, rat kinase); T46 GGtLFsttPGGtRII in eIF_4EBP (in vivo, rat kinase); S65 FLMECrNsPVtktPP in eIF_4EBP (in vitro, mouse kinase); T37 PPGDysttPGGtLFs in eIF_4EBP (in vitro, mouse kinase); T46 GGtLFsttPGGtRII in eIF_4EBP (in vitro, mouse kinase); S44 tPGGtLFsttPGGtR in eIF_4EBP (in vivo); S65 FLMECrNsPVtktPP in eIF_4EBP (in vivo and in vitro); T70 rNsPVtktPPRDLPt in eIF_4EBP (in vivo and in vitro); T37 PPGDysttPGGtLFs in eIF_4EBP (in vivo and in vitro); T41 ysttPGGtLFsttPG in eIF_4EBP (in vivo); T46 GGtLFsttPGGtRII in eIF_4EBP (in vivo and in vitro)
- ELL (elongation factor for RNA polymerase II): S309 LGDPAAssPPGERGR (in vivo)
- ELP1 (elongator acetyltransferase complex subunit 1): S1174 SETSsVVsGSEMSGK (in vivo)
- ESR1 (estrogen receptor 1): S104 FPPLNsVsPsPLMLL in Oest_recep (in vivo and in vitro); S118 LHPPPQLsPFLQPHG in Oest_recep (in vivo); S106 PLNsVsPsPLMLLHP in Oest_recep (in vivo and in vitro)
- GRB10 (growth factor receptor bound protein 10): S476 MNILGsQsPLHPSTL (in vitro); S428 stPVRsVsENsLVAM in BPS (in vitro); T155 PGsPPVLtPGsLPPS (in vitro)
- HOXB13 (homeobox B13): S31 GRNLVAHsPLTSHPA (in vivo); T41 TSHPAAPtLMPAVNY (in vivo); T8 MEPGNYAtLDGAKDI (in vivo)
- HSF1 (heat shock transcription factor 1): S303 RVkEEPPsPPQsPRV in Vert_HS_TF (in vitro); S326 ssVDtLLsPTALIDs in Vert_HS_TF (in vivo and in vitro)
- IRS1 (insulin receptor substrate 1): S636 sGDyMPMsPKsVSAP (in vivo); S639 yMPMsPKsVSAPQQI (in vivo)
- ISCU (iron-sulfur cluster assembly enzyme): S14 FRLRRAAsALLLRsP (in vivo and in vitro)
- LARP1 (La ribonucleoprotein 1, translational regulator): S774 LPttVPEsPNyRNtR (in vivo); S766 EPStIARsLPttVPE (in vivo)
- LARP6 (La ribonucleoprotein 6, translational regulator): S409 GRLNCStsPEIFRKC (in vivo); S348 DPESNPTsPMAGRRH (in vivo)
- MAF1 (MAF1 negative regulator of RNA polymerase III): S60 PHVLEALsPPQtsGL in Maf1 (in vivo and in vitro); S75 sPsRLsksQGGEEEG in Maf1 (in vitro); S68 PPQtsGLsPsRLsks in Maf1 (in vivo and in vitro)
- MAPKAP1 (MAPK associated protein 1): S260 PIHKFGFsTLALVEK in CRIM (in vitro)
- MCL1 (MCL1 apoptosis regulator, BCL2 family member): S64 IGGSAGAsPPStLtP (in vivo and in vitro)
- MKNK2 (MAPK interacting serine/threonine kinase 2): S74 KRGRAtDsFsGRFED (in vivo and in vitro)
- MTOR (mechanistic target of rapamycin kinase): S2448 RsRtRtDsysAGQsV (in vivo); S2478 tGttVPEsIHsFIGD (in vitro); T2473 PAHKKtGttVPEsIH (in vitro); S2454 DsysAGQsVEILDGV (in vitro); S2481 tVPEsIHsFIGDGLV (in vivo and in vitro); T2474 AHKKtGttVPEsIHs (in vitro)
- MYC (MYC proto-oncogene, bHLH transcription factor): S77 LLPtPPLsPsRRsGL in Myc_N (in vivo)
- MYCN (MYCN proto-oncogene, bHLH transcription factor): S62 LLPtPPLsPsrGFAE in Myc_N (in vivo)
- NAA10 (N-alpha-acetyltransferase 10, NatA catalytic subunit): S228 StDVKDssEAsDSAS (in vivo and in vitro)
- NDRG1 (N-myc downstream regulated 1): T346 GtRsRsHtsEGtRsR (in vivo)
- NRBF2 (nuclear receptor binding factor 2): S120 sPLsQkYsPSTEKCL in NRBF2 (in vivo and in vitro); S113 AEDAEGQsPLsQkYs in NRBF2 (in vivo and in vitro)
- OXSR1 (oxidative stress responsive kinase 1): S339 EDGGWEWsDDEFDEE (in vitro)
- PASK (PAS domain containing serine/threonine kinase): T640 MAGLSFGtPtLDEPW (in vitro); S953 FLAsLPGstHsTAAE (in vitro); S956 sLPGstHsTAAELTG (in vitro); T642 GLSFGtPtLDEPWLG (in vitro); S949 RTRLFLAsLPGstHs (in vitro)
- PATL1 (PAT1 homolog 1, processing body mRNA decay factor): S179 ALPRRstsPIIGsPP (in vivo); S184 stsPIIGsPPVRAVP (in vivo)
- PIP4K2C (phosphatidylinositol-5-phosphate 4-kinase type 2 gamma): S328 LVGsYGTsPEGIGGY in PIP5K (in vivo); S324 GPPALVGsYGTsPEG in PIP5K (in vivo)
- PKN2 (protein kinase N2): T958 TsEAPILtPPREPRI in Pkinase_C (in vivo and in vitro)
- PRKCB (protein kinase C beta): T642 TRQPVELtPtDKLFI in Pkinase_C (in vivo)
- PRKCE (protein kinase C epsilon): T710 TREEPVLtLVDEAIV in Pkinase_C (in vivo); S729 QEEFKGFsYFGEDLM in Pkinase_C (in vivo); T566 LNGVTTTtFCGTPDy in Pkinase (in vivo)
- PRKN (parkin RBR E3 ubiquitin protein ligase): S127 AVILHTDsRkDsPPA (in vivo and in vitro)
- RPRD1B (regulation of nuclear pre-mRNA domain containing 1B): S166 DDyPGsysPQDPsAG (in vivo)
- RPS6 (ribosomal protein S6): S236 AKRRRLssLRAstsK (in vivo); S235 IAKRRRLssLRAsts (in vivo)
- RPS6KB1 (ribosomal protein S6 kinase B1): S394 TRQtPVDsPDDStLS in Pkinase_C (in vitro, mouse kinase); T412 NQVFLGFtyVAPsVL in Pkinase_C (in vivo and in vitro); S394 TRQtPVDsPDDStLS in Pkinase_C (in vivo and in vitro); S434 sFEPKIRsPRRFIGs (in vivo); T389 NQVFLGFtYVAPSVL in Pkinase_C (in vivo and in vitro)
- RPTOR (regulatory associated protein of MTOR complex 1): S859 DtssLtQsAPAsPtN (in vivo and in vitro); S863 LtQsAPAsPtNkGVH (in vivo and in vitro)
- RRAGC (Ras related GTP binding C): S21 GsYGAADsFPKDFGY (in vivo and in vitro); T394 kALTHNGtPRNAI__ (in vitro)
- RRM1 (ribonucleotide reductase catalytic subunit M1): S631 IYTRRVLsGEFQIVN in Ribonuc_red_lgC (in vivo and in vitro)
- RUBCNL (rubicon like autophagy enhancer): S157 sPGILATsPYPETDS (in vivo and in vitro)
- SCYL1 (SCY1 like pseudokinase 1): S754 sTQPRPDsWGEDNWE (in vivo and in vitro)
- SENP3 (SUMO specific peptidase 3): S143 LLYsKstsLtFHWKL (in vivo and in vitro); T145 YsKstsLtFHWKLWG (in vivo and in vitro); S25 PGIPPAyssPRRERL (in vivo and in vitro); S141 RMLLYsKstsLtFHW (in vivo and in vitro); S26 GIPPAyssPRRERLR (in vivo and in vitro); S139 AFRMLLYsKstsLtF (in vivo and in vitro); T142 MLLYsKstsLtFHWK (in vivo and in vitro)
- SGK1 (serum/glucocorticoid regulated kinase 1): S422 AEAFLGFsYAPPTDS in Pkinase_C (in vivo and in vitro)
- SLC7A11 (solute carrier family 7 member 11): S26 NVNGRLPsLGNkEPP (in vivo and in vitro)
- SOD1 (superoxide dismutase 1): T40 WGsIkGLtEGLHGFH in Sod_Cu (in vitro)
- SRRM1 (serine and arginine repetitive matrix 1): T574 PRRRRtPtPPPRRRt (in vivo); T572 PPPRRRRtPtPPPRR (in vivo)
- SRRM2 (serine/arginine repetitive matrix 2): S1318 sPEHKELsNsPLREN (in vivo); S1329 LRENsFGsPLEFRNs (in vivo); S1326 NsPLRENsFGsPLEF (in vivo)
- STAT3 (signal transducer and activator of transcription 3): S727 NtIDLPMsPrTLDSL (in vitro, mouse kinase)
- STK11IP (serine/threonine kinase 11 interacting protein): S404 EPRTLNPsPAGWFVQ (in vivo and in vitro)
- TFEB (transcription factor EB): S122 PkPPPAAsPGVRAGH in MITF_TFEB_C_3_N (in vitro); S211 LVGVTSSsCPADLTQ (in vivo)
- TRIM28 (tripartite motif containing 28): S824 LPGAGLssQELsGGP (in vivo, mouse kinase); S473 sGVkRsRsGEGEVsG (in vivo, mouse kinase)
- UBR4 (ubiquitin protein ligase E3 component n-recognin 4): S2932 GHPAGPGsVsSStGA (in vivo)
- ULK1 (unc-51 like autophagy activating kinase 1): S758 PVVFtVGsPPsGStP (in vivo); S638 FDFPKtPssQNLLAL (in vivo)
- UNK (unk zinc finger): S611 GtsAsHGsLGLNGMN (in vivo and in vitro); S606 ENTFLGtsAsHGsLG (in vivo); S336 QPSsAVssPtQPGPV (in vitro); S608 TFLGtsAsHGsLGLN (in vitro); S255 RKHKYRSsPCPNVKH (in vitro); S359 DSVPVsPssPHAPDL (in vitro)
- UVRAG (UV radiation resistance associated): S549 RKItsLSssLDTsLD (in vivo); S498 GFsGGIPsPDKGHRK (in vivo and in vitro); S582 GHANVHPsQEQGEAL (in vivo); S571 KGEDLVGsLNGGHAN (in vivo and in vitro); S550 KItsLSssLDTsLDF (in vivo and in vitro); S522 QyktPPPsyNSALAQ (in vivo); S508 KGHRKRAssENERLQ (in vivo); S493 GGADVGFsGGIPsPD (in vivo)
- WASHC2A (WASH complex subunit 2A): S700 DDVDSGGsLFGsPPT (in vivo); S704 SGGsLFGsPPTSVPP (in vivo)
- WNK1 (WNK lysine deficient protein kinase 1): S2032 DGsGsPHsPHQLssK (in vivo)
- YAP1 (Yes1 associated transcriptional regulator): S436 INQSTLPsQQNRFPD (in vivo and in vitro)
- ZNF768 (zinc finger protein 768): S139 sPGyEPRsPGyEsES in RNA_pol_Rpb1_R (in vivo)
- ZNRF2 (zinc and ring finger 2): S145 GPRLVIGsLPAHLsP (in vivo and in vitro)
